Type: protein
Organism: Homo sapiens

Targets:
1. [this protein] represses the expression of EPHA7 by transcriptional regulation. PMID 9417125
2. [this protein] represses the expression of EVX1 by transcriptional regulation (indirect). PMID 22178155

Regulator: GSC
Identifier: P56915
Protein name: Homeobox protein goosecoid